# References for The Die2/ALG10 Glycosyl Transferase (Die2/ALG10) Family (TC 9.B.231)

Burda, P. and M. Aebi. (1998). The ALG10 locus of Saccharomyces cerevisiae encodes the α-1,2 glucosyltransferase of the endoplasmic reticulum: the terminal glucose of the lipid-linked oligosaccharide is required for efficient N-linked glycosylation. Glycobiology 8: 455-462.
Farid, A., M. Pabst, J. Schoberer, F. Altmann, J. Glössl, and R. Strasser. (2011). Arabidopsis thaliana alpha1,2-glucosyltransferase (ALG10) is required for efficient N-glycosylation and leaf growth. Plant J. 68: 314-325.